benzo(j)fluoranthene
Danio rerio, Comparative Toxicogenomics Database, MeSH C027704

Benzo(j)fluoranthene results in increased expression of protein:
- cyp1a (PMID 29094189)

Effects on cell and tissue processes:
- [benzo(j)fluoranthene affects larval development] which affects caudal fin development, in Body Regions (PMID 29094189)
- [benzo(j)fluoranthene affects larval behavior] which affects chemosensory behavior (PMID 29094189)
- benzo(j)fluoranthene affects embryo development, in Embryo, Nonmammalian (PMID 29094189)
- benzo(j)fluoranthene affects larval behavior (PMID 29094189)
- [benzo(j)fluoranthene affects larval behavior] which affects optomotor response (PMID 29094189)
- benzo(j)fluoranthene affects larval development, in Body Regions (PMID 29094189)
- [benzo(j)fluoranthene affects larval development] which affects pectoral fin development, in Body Regions (PMID 29094189)
